DPYSL5: pathway-derived functional interactions
Reactome functional interaction network. Organism: Homo sapiens.

DPYSL5 is acted on by [catalysis, same complex, shared input] CDK5, CDK5R1, FES, FYN, NRP1, PLXNA1, PLXNA2, PLXNA3, PLXNA4, SEMA3A.
DPYSL5 is acted on by [catalysis] GSK3B.
DPYSL5 is functionally linked, without direction, to [same complex] DPYSL2.